Mrpl50 (MGI:MGI:107329)
Organism: Mus musculus
Type: Gene Ontology causal activity model

Annotated activities:
- Mrpl50 has no recorded molecular function [no data found: GO_REF:0000015]
Other statements:
- Mrpl50 (located in mitochondrion (part of brain)) [high throughput direct assay: PMID 14651853]
- Mrpl50 (located in mitochondrion (part of heart)) [high throughput direct assay: PMID 14651853]
- Mrpl50 (located in mitochondrion (part of liver)) [high throughput direct assay: PMID 14651853]
- Mrpl50 (located in mitochondrion (part of metanephros)) [high throughput direct assay: PMID 14651853]
- Mrpl50 (located in mitochondrion) [high throughput direct assay: PMID 18614015]